Relations of Homo sapiens KRTAP4-3 in Comparative Toxicogenomics Database, through Pathway Commons

KRTAP4-3 is affected by Resveratrol [PMID 23557933]; benzo[a]pyrene [PMID 27901495]; lead(0) [PMID 19921347].